MNXR137089: N-Acetylmethionine transport via proton symport

Reaction: PMF [side 1] + N-acetyl-L-methionine [side 1] = PMF [side 2] + N-acetyl-L-methionine [side 2]
Mass and charge balanced. Transport between compartments.
Compounds:
- PMF (MNXM01; mnx:PMF), H, charge 1, SMILES [H+]
- N-acetyl-L-methionine (MNXM731431; chebi:71670), C7H12NO3S, charge -1, SMILES CSCC[C@H](NC(C)=O)C(=O)[O-]

The same reaction in each source database:
- ModelSEED rxn12570 (N-Acetylmethionine transport via proton symport): H+ [outside] + N-Acetylmethionine [outside] = H+ [inside] + N-Acetylmethionine [inside]
